Relations of Homo sapiens SLC38A9 in Comparative Toxicogenomics Database, through Pathway Commons

SLC38A9 is affected by (-)-epigallocatechin 3-gallate [PMID 22079256]; N(alpha)-methyl-L-tryptophan [PMID 31054353]; Salinomycin [PMID 19682730]; atrazine [PMID 22378314]; clothianidin [PMID 31626844]; copper(II) sulfate [PMID 19549813]; dicrotophos [PMID 28302478]; doxorubicin [PMID 29803840]; ethyl methanesulfonate [PMID 23649840]; methyl methanesulfonate [PMID 23649840]; paracetamol [PMID 21420995]; potassium chromate [PMID 22079256]; quercetin [PMID 21632981]; silicon dioxide [PMID 25895662]; sodium arsenite [PMID 22714537]; sunitinib [PMID 31533062]; tunicamycin [PMID 29453283]; valproic acid [PMID 23179753, 28001369].